A biosynthetic gene cluster
Organism: Bacillus licheniformis (NCBI taxon 1402)
Biosynthetic class: ribosomal, RiPP (RiPP type Lanthipeptide)
Locus: GU949560.1
Annotation: completeness unknown, quality questionable.

Genes, in cluster order
- lchA2 (ADM36017.1): LchA2
- lchA1 (ADM36018.1): LchA1. predicted role: biosynthetic, additional; domains mature_ha
- LchM1 (ADM36019.1): LchM1. predicted role: biosynthetic; domains DUF4135, LANC_like

References: PMID 20578714

This cluster makes lichenicidin VK21 A1, lichenicidin VK21 A2 (MIBiG BGC0000525).

Compounds
- lichenicidin VK21 A1: bioactivity: antibacterial
- lichenicidin VK21 A2: bioactivity: antibacterial